This SS combines two major functions related to cAMP metabolism- adenylate kinase (AC) and phosphodiesterase (PDE). The other functions present in this SS are auxiliary to the process of cAMP degradation or biosynthesis but presumably functionally coupled to cAMP metabolism as there genes clustering to one or another cAMP metabolic genes is highly conservative across different phyla. We are keeping all these functions in one SS for future reference and further investigation.

These are the curators' notes on the SEED subsystem cAMP signaling in bacteria.